Relations of Homo sapiens SRP14P1 in Comparative Toxicogenomics Database, through Pathway Commons

SRP14P1 is affected by chloropicrin [PMID 26352163, 28476498]; temozolomide [PMID 31758290].